ID signaling pathway
Organism: Bos taurus. WikiPathways WP1052.
This pathway was inferred from Homo sapiens pathway WP53 with a 100.0% conversion rate.
Classified as: signaling pathway; Inhibitor of DNA binding signaling pathway

The Inhibitor of DNA binding (ID) proteins belong to the class V HLH family of transcription factors. Four ID proteins (ID 1-4)are known in humans. Unlike the basic HLH (bHLH) transcription factors, ID proteins lack the basic DNA binding region. They can heterodimerize with class I bHLH transcription factors to form inactive complexes. They thus act as dominant negative inhibitors of the class I bHLH transcription factors. They are also capable of regulating the activity of class II HLH transcription factors. Since, class I and II HLH proteins regulate the expression of cell type-specific genes and differentiated phenotype, ID proteins are thought to regulate the cross-talk between the pathways involved in cell growth and differentiation. Aberrant expression of ID proteins are found in many primary tumors and are found to regulate many steps in cancer progression including neo-angiogenesis, invasion and migration, proliferation and growth, cell-cell interaction and differentiation. These include head and neck squamous cell carcinoma, esophageal squamous cell carcinoma, melanoma, hepatocellular carcinonoma, pancreatic cancer, ovarian cancer, cervical cancer, breast cancer  and prostate cancer. Among the transcription factors that ID proteins associate with are the Ets family members (ELKs)  and paired box family (PAXs). They can also bind to the retinoblastoma and retinoblastoma-like proteins (RBLs), which are thought to be tumor suppressors. IDs can also be phosphorylated by CDK2.
  
Please access this pathway at NetSlim database.

If you use this pathway, please cite the following paper:
Kandasamy, K., Mohan, S. S., Raju, R., Keerthikumar, S., Kumar, G. S. S., Venugopal, A. K., Telikicherla, D., Navarro, J. D., Mathivanan, S., Pecquet, C., Gollapudi, S. K., Tattikota, S. G., Mohan, S., Padhukasahasram, H., Subbannayya, Y., Goel, R., Jacob, H. K. C., Zhong, J., Sekhar, R., Nanjappa, V., Balakrishnan, L., Subbaiah, R., Ramachandra, Y. L., Rahiman, B. A., Prasad, T. S. K., Lin, J., Houtman, J. C. D., Desiderio, S., Renauld, J., Constantinescu, S. N., Ohara, O., Hirano, T., Kubo, M., Singh, S., Khatri, P., Draghici, S., Bader, G. D., Sander, C., Leonard, W. J. and Pandey, A. (2010). NetPath: A public resource of curated signal transduction pathways.  Genome Biology . 11:R3.

Steps of the pathway (the order is not curated; it follows the arrows of the diagram):
1. Receptor leads to ID1/ ID2/ ID3 protein expression (dashed line)
2. ID1 leads to ELK4 + ELK1 (ID1 interacts with SAP1 in Cos-7 cells.)
3. ID2 {P} leads to PAX2 (ID2 interacts with PAX2 in NIH 3T3 and Cos-7 cells.)
4. CCNE1 leads to ID3 {P}
5. ID3 {P} leads to SREBF1 + PAX5
6. ID3 {P} leads to MYOD1 + ELK1 (ID3 interacts with MYOD1 in HeLa cells.)

Also drawn, without a connecting line: CDK2

Gene products (16): RBL1, RB1, ELK3, PAX5, MYOD1, PAX8, ELK1, RBL2, ID3, ELK4, CCNE1, PAX2, CDK2, SREBF1, ID2, ID1

Diagram labels: ID Signaling Pathway; Label; LEGEND; mRNA; Protein; Enzyme complex; Protein-protein interaction; Leads to through unknown mechanism; Positive regulation of gene expression; Negative regulation of gene expression; Auto catalysis; Acetylation; Deacetylation; Phosphorylation; Dephosphorylation; Sumoylation; Desumoylation; Ubiquitination; Deubiquitination; Methylation; Demethylation; Regulation of gene expression; Palmitoylation; Proteolytic cleavage; Inhibition; Transport; Induced catalysis; Translocation; Plasma membrane; Cytoplasm; Extracellular; Endosome; Endoplasmic reticulum; Golgi apparatus; Mitochondrion; Nucleus
References:
- Kandasamy K et al. (2010) NetPath: a public resource of curated signal transduction pathways. Genome Biol. PMID 20067622